# UDP-N-acetyl-D-glucosamine:3-[2-(N-acetyl-beta-D-glucosaminyl)-alpha-D-mannosyl]-glycoprotein 4-beta-N-acetyl-D-glucosaminyltransferase
KEGG reaction R04662

[Equation]
UDP-N-acetyl-alpha-D-glucosamine + N-Acetyl-beta-D-glucosaminyl-1,2-alpha-D-mannosyl-1,3-(R1)-beta-D-mannosyl-R2 <=> UDP + N-Acetyl-beta-D-glucosaminyl-1,4-(N-acetyl-beta-D-glucosaminyl-1,2)-alpha-D-mannosyl-1,3-beta-D-mannosyl-R

[Compounds]
* UDP (C00015, C9H14N2O12P2)
* UDP-N-acetyl-alpha-D-glucosamine (C00043, C17H27N3O17P2)
* N-Acetyl-beta-D-glucosaminyl-1,2-alpha-D-mannosyl-1,3-(R1)-beta-D-mannosyl-R2 (C04880, C20H34NO16R)
* N-Acetyl-beta-D-glucosaminyl-1,4-(N-acetyl-beta-D-glucosaminyl-1,2)-alpha-D-mannosyl-1,3-beta-D-mannosyl-R (C04943, C28H47N2O21R)

[Substrate-product pairs]
* UDP / UDP-N-acetyl-alpha-D-glucosamine (RC00005)
* N-Acetyl-beta-D-glucosaminyl-1,2-alpha-D-mannosyl-1,3-(R1)-beta-D-mannosyl-R2 / N-Acetyl-beta-D-glucosaminyl-1,4-(N-acetyl-beta-D-glucosaminyl-1,2)-alpha-D-mannosyl-1,3-beta-D-mannosyl-R (RC00049)

[Enzymes]
* alpha-1,3-mannosyl-glycoprotein 4-beta-N-acetylglucosaminyltransferase (EC 2.4.1.145)
